# LEE_COLD-LATE_UP

Organism: Arabidopsis thaliana
Source: PlantGSEA

Up-regulated (LU) Gene List-Cold Late (Table S 5 PubmedID:16214899)

Genes (431):
OEP16-1 PRMT11 BET9 TRFL3 AT4G33980 AT3G52870 AT5G20600 AT4G36680 AT1G21790 AT4G28330 ATM1 AT1G67850 GORK CYP81D5 COR413IM1 AT5G61370 AT1G53035 SOUL-1 AT3G29170 VEP1 TH9 AT4G15420 MAC5A AT5G04760 AT3G27880
AT3G13350 SMAP2 AT1G51610 NPX1 IDD16 NFXL1 VAMP713 PMZ AT3G60980 PDF2.1 AT1G67920 XYP1 AT1G43860 PP2CA AT5G63370 TAG1 AT1G16840 AT4G35940 AT3G15440 AT2G39920 AT2G36320 AT5G62150 AT2G37520 AT1G02330 AT3G62240
AT2G42520 AGD13 BGLU10 OTP84 AT4G34910 ABI5 TIL CSP3 AT5G16040 PUB45 IGMT2 PLDALPHA1 CBL2 AT1G30720 AT2G17280 NAC046 AT5G56190 AT3G14820 RAP2.7 AT1G53430 AT1G14780 CXXS1 AT4G01130 AT1G74750 GAUT6
AT5G28150 BETA-VPE UGT80B1 ERD4 AT1G61890 XTH30 AT5G42570 AT4G15770 AT3G48510 CYS1 UGE2 AT1G67310 CK1 AIRP1 RABG3d FER AT5G04250 BIGYIN AT1G70780 AT1G80130 AT3G19030 ELF5 LEA4-5 TSD2 AT4G23880
AT5G39410 TPPE AT1G73630 CML37 AT5G12220 AT2G36410 AT4G31140 AT1G27930 NAC053 GBF2 NAC13 AT5G55180 PSK2 ERD14 EXL4 CYSA THH1 AT1G49560 DGK2 SLAH2 AT5G47020 AT3G53810 AT2G32190 AT4G33905 AT3G21480
RPK1 RLP33 LEJ1 AT2G44200 SUS1 LETM1 AT4G35510 WRKY32 ABI1 WRKY6 MT2A VPS20.1 RS40 AT5G55400 AT2G38465 ALMT9 AT5G46520 CIPK12 NUDT2 AT5G15190 AT5G16010 YAO AT1G16860 PP2-B11 AT5G24570
NAC032 RVE1 AT5G62130 AT4G12750 PK1B AT1G04430 AT5G18550 AT3G09540 AT4G39670 MUR3 BPC1 TPPF AT3G22910 FZF AT5G27930 AT2G22080 AT2G42150 NUB1 AT3G11420 AT1G63880 LKP2 AT1G20100 AT1G54410 HAC5 SPS2F
PLC1 CIPK2 DER2.2 emb1187 CYP72A15 GAUT15 CYCT1;3 ENODL2 NIA1 AIP2 BI1 TUB9 AT5G01200 TFIIB COR15A AT3G03170 GPX6 AT4G18070 VPS2.1 AT5G49900 AT5G66050 ACA8 AT3G14890 AT1G21680 AT4G18530
MRB1 AT3G32920 PP2-A13 AT2G21180 BBX13 AT5G54940 AT5G63990 AT1G76270 AT5G51130 AT1G08900 EMB2770 AT5G46920 RAP2.10 ASE2 ANK6 COR413-PM1 UBQ3 TET9 NAC102 AT3G06410 CDKE;1 AT5G51180 AT1G25320 HSFA1E UBP22
SIP1 AT2G32210 TPPG AT4G02880 AT1G05340 AT5G01380 AT1G02270 BLH4 AT2G26920 RbcX1 AT3G14595 AT1G01500 AT1G78310 AT1G10580 BZIP53 CIPK21 PPa4 AT3G17130 BTI2 PFK7 PTEN1 AT1G74840 CRY2 AT1G56300 AT1G01940
ELO3 AP2 AT3G16800 AT2G47410 AT5G40880 UMAMIT11 AT4G12280 CAM9 AT4G19200 OXS2 NRT2.7 AT5G51570 AT3G55580 AT3G53990 ESL1 PAL2 HAI2 TPS10 AT2G27200 GR-RBP2 AT5G16380 AT2G43500 AT4G23870 ATI1 AT5G55970
FD3 AT5G18400 DA1 AT3G20720 AT3G19240 ADH1 AT4G13160 AT4G01870 ATSIK AT1G30960 AT1G66000 AT1G75400 AT4G38380 AT5G51830 AtCDC48B DBP1 AT5G59950 AT5G19875 BBX8 ACD1-LIKE EXLA3 TOC64-V AT1G69250 RGLG1 AT1G21670
MSS1 AT4G22380 AT1G65220 AT3G55760 NF-YA4 LBO1 SD1-29 RD26 AT1G25550 RD2 AT2G02490 BTI1 AT4G18650 AT1G71950 AT2G41190 AT1G18850 AT3G28530 AT3G47550 HXK2 AT1G28060 AT5G13200 MEE25 AT1G71000 HMGB3 AT5G62910
AT5G57100 AT1G78420 QUA1 AT5G54930 AT2G46600 CLH2 CYTC-2 RCI2A AT4G31980 DI21 AT1G10090 AT1G11390 G3Pp4 MAN5 AAPT1 BGLU25 NAC069 HVA22E AT4G27657 AT3G53400 GA2OX6 AT5G35735 SWA1 AT3G58540 PLC4
EXT-like AT5G05220 AT4G20880 ABF4 AT3G01560 WNK9 RAB18 AT4G33070 IDD7 MAN1 AT3G07640 AT5G41460 AT1G25988 AT2G22590 PP2-A12 AT5G52660 AT4G33700 AT5G14550 AT3G61260 AT5G62460 AT3G19340 CSDP1 AT5G06700 PLC5 AT3G16560
NPH4 IGMT4 MAP65-8 LEA3 AT4G17260 PKp3 UBC13 AT5G53590 AT3G04010 AT1G68470 AT1G11170 AT2G15560 SULTR3;1 NUC-L2 AT5G38710 AT1G70900 AT1G53400 HDA2 BGLU9 AT4G25660 CCR1 AT3G12320 H2AXA AFP1 AT1G72700
AT3G45260 RGL3 UBQ11 HMGB2 AT3G03440 AT4G16500 SCL14 AT1G61730 MYB32 SS4 KUP9 AT1G67360 AT2G47890 ENODL18 AT5G50840 GBF6 RHA2B AT3G27210 APC1 TOC1 AT2G03020 TET3 AT5G02860 AT4G23040 AT2G02160
AT1G34220 SBE2.1 TIC PUB9 AT1G33230 FIP1

Collection: Literature
